SynGO synapse annotation of Kcnab2
GO-CAM causal activity model. Organism: Rattus norvegicus.
Rationale: Fig.1: "Expression pattern of Kcnab2 transcripts encoding for the Kvβ2 protein in the developing CNS" - "On ultrastructural level Kvβ2 is located at postsynaptic sites in the PSD, visualized by pre-embedded immuno-electron microscopy (Fig. 1G). In subfractions of rat brain protein lysate Kvβ2 is present in all fractions except mitochondria and is enriched in the postsynaptic density. " Fig.2: "ProSAP2/Shank3 interacts with Kvβ2 via its PDZ/PRR domain" Fig.3: "Kvβ2 is interacting with the PDZ/PRR motifs of ProSAP2/Shank3 and is recruited into the clusters of ProSAP2/Shank3" 28/3/2018 Pim - Based on the known transmembrane topology of the protein, the "integral component of ... membrane" term was chosen.. Experimental description: - "Cell culture experiments of rat hippocampal primary neurons..."
Gene products: Kcnab2

Annotated activities:
1. activity of Kcnab2 [cell-based assay, confocal microscopy, direct assay, electron microscopy, immunodetection assay, over expression analysis: PMID 24211303]
   occurs in: postsynaptic density membrane (part of glutamatergic synapse (part of hippocampal formation)) [PMID 24211303]